Signed pathway graph from Reactome. Organism: Homo sapiens.

- GTP activates or gives rise to (+) RhoA/B/C:GTP; GDP; Rac1-GTP
- Rac1-GDP activates or gives rise to (+) GDP; Rac1-GTP
- RhoA,B,C:GDP activates or gives rise to (+) GDP; RhoA/B/C:GTP
- G13-activated p115-RhoGEF is a complex of ARHGEF1, G-protein alpha (13):GTP
- G13-activated p115-RhoGEF activates or gives rise to (+) Rac1-GTP
- Activated Rac1:PI3K alpha is a complex of PI3K alpha, Rac1-GTP
- Activated ROCK:RhoA/B/C:GTP is a complex of ROCK, RhoA/B/C:GTP
- G-protein alpha (12/13):LARG is a complex of UniProt:Q9NZN5-1 ARHGEF12, G-protein alpha (12/13) subunit
- G-protein alpha (12/13):LARG:Plexin B1 is a complex of G-protein alpha (12/13):LARG, UniProt:O43157-1 PLXNB1 subunit 20 2135 20-2135

Genes (3): ARHGEF1, ARHGEF12, PLXNB1

Pathway: G alpha (12/13) signalling events